Reaction: salicylate,NADH:oxygen oxidoreductase (1-hydroxylating,decarboxylating)
KEGG reaction R06939

[Equation]
4-Methylsalicylate + Oxygen + NADH + H+ <=> 4-Methylcatechol + NAD+ + H2O + CO2

[Compounds]
* H2O (C00001, H2O)
* NAD+ (C00003, C21H28N7O14P2)
* NADH (C00004, C21H29N7O14P2)
* Oxygen (C00007, O2)
* CO2 (C00011, CO2)
* H+ (C00080, H)
* 4-Methylcatechol (C06730, C7H8O2)
* 4-Methylsalicylate (C14103, C8H8O3)

[Substrate-product pairs]
* NAD+ / NADH (RC00001)
* 4-Methylcatechol / 4-Methylsalicylate (RC00389)

[Pathways]
* Naphthalene degradation (map00626)
* Microbial metabolism in diverse environments (map01120)

[Enzymes]
* salicylate 1-monooxygenase (EC 1.14.13.1)

[Orthologs]
* salicylate hydroxylase (K00480)
